Armc5 (MGI:MGI:2384586)
Organism: Mus musculus
Type: Gene Ontology causal activity model

Annotated activities:
- Armc5 acts causally upstream of or within in utero embryonic development [PMID 28169274]
- Armc5 acts causally upstream of or within gastrulation [PMID 28911199]
- Armc5 acts causally upstream of or within mesoderm formation [PMID 28911199]
- Armc5 acts causally upstream of or within CD4-positive, alpha-beta T cell differentiation (occurs in CD4-positive, alpha-beta T cell; results in development of T-helper 1 cell) [PMID 28169274]
- Armc5 acts causally upstream of or within defense response to virus [PMID 28169274]
- Armc5 has no recorded molecular function [GO_REF:0000015]
- Armc5 acts causally upstream of or within CD4-positive, alpha-beta T cell differentiation (occurs in CD4-positive, alpha-beta T cell; results in development of T-helper 17 cell) [PMID 28169274]
- Armc5 acts causally upstream of or within T cell proliferation (occurs in CD4-positive, alpha-beta T cell; results in development of T-helper 17 cell) [PMID 28169274]
- Armc5 acts causally upstream of or within regulation of steroid biosynthetic process (occurs in adrenal cortex) [PMID 28911199]
- Armc5 acts causally upstream of or within T cell proliferation (occurs in CD4-positive, alpha-beta T cell; results in development of T-helper 1 cell) [PMID 28169274]
- Armc5 acts causally upstream of or within adrenal cortex development [PMID 28911199]
Other statements:
- Armc5 (located in membrane (part of embryo)) [PMID 28911199]